Organism: Rattus norvegicus (Rat)

Sub-pathway: CTP from cytidine
Step 1 of 3: Uridine-cytidine kinase 2, gene Uck2, UniProt Q9QYG8, EC 2.7.1.48
  uridine + ATP = UMP + ADP + H(+) [RHEA:16825]
  cytidine + ATP = CMP + ADP + H(+) [RHEA:24674]
  Function: Phosphorylates uridine and cytidine to uridine monophosphate and cytidine monophosphate. Does not phosphorylate deoxyribonucleosides or purine ribonucleosides. Can use ATP or GTP as a phosphate donor.
  Evidence for the pathway: by similarity

Pathway: CTP biosynthesis via salvage pathway (pyrimidine metabolism) in Rattus norvegicus (Rat).
